IFT27 (intraflagellar transport 27 homolog (Chlamydomonas))
Signalling relations curated in SPIKE. Organism: Homo sapiens.

Interacts with: IFT25 (IP) [PMID 16189514]